Candidate Homo sapiens genes, from OCR of the figure and alias matching: DLAT, FDX1, CGAS, IRF3

Caption: Copper-Based Metal-Organic Frameworks Repurposed to Target Cancer Stemness and Enhance Sensitivity to Chemo-immunotherapy.copper-ion delivery via Cu-MOF@CDDP nanoparticles induces cuproptosis and potentiates chemo-immunotherapy in colorectal cancer. Upon cellular internalization, the nanoparticles release cisplatin (CDDP) and Cu²⁺ in the high-glutathione tumor microenvironment. CDDP generates nuclear DNA damage, while Cu²⁺ triggers cuproptosis by disrupting mitochondrial metabolism, leading to mitochondrial DNA release. The cytosolic accumulation of DNA fragments from both sources activates the cGAS-STING pathway, initiating a type I interferon response and dendritic cell maturation. Concurrently, Cu²⁺ depletes glutathione and downregulates stemness-related proteins (e.g., ZEB1, c-MYC), suppressing cancer stemness. Together, cuproptosis-driven cGAS-STING activation and stemness inhibition synergize with cisplatin-induced DNA damage to enhance antitumor immunity and sensitize tumors to chemo-immunotherapy
Paper: Nanomedicine leverages cuproptosis-mediated cGAS-STING activation to enhance antitumor immunity. Chunfei Li, et al. J Nanobiotechnology. 2026;24(NA). PMC13020109, F5
Pathway figure: Copper-Based Metal-Organic Frameworks Repurposed to Target Cancer Stemness and Enhance Sensitivity to Chemo-immunotherapy
